aminoacyl tRNA synthase complex-interacting multifunctional protein 1
KEGG ortholog K15437
Symbol: AIMP1, ARC1

Diseases
Hypomyelinating leukodystrophy (H00679)

Functional classification
KEGG Orthology (KO) > Brite Hierarchies > Protein families: genetic information processing > Transfer RNA biogenesis
Transfer RNA biogenesis > Eukaryotic type > Aminoacyl-tRNA synthetases (AARSs) > Multi-aminoacyl-tRNA synthetase complex (MSC)

Genes in model organisms
Homo sapiens (human): AIMP1
Mus musculus (house mouse): Aimp1
Drosophila melanogaster (fruit fly): AIMP1
Saccharomyces cerevisiae (budding yeast): ARC1
Arabidopsis thaliana (thale cress): AT2G40660
Rattus norvegicus (rat): Aimp1
Danio rerio (zebrafish): aimp1a
Schizosaccharomyces pombe (fission yeast): asc1
Oryza sativa japonica (Japanese rice): 4327613

References
Park SG et al. Dose-dependent biphasic activity of tRNA synthetase-associating factor, p43, in angiogenesis. J Biol Chem 277:45243-8 (2002) doi:10.1074/jbc.M207934200
